ptgdsb.1 (ZFIN:ZDB-GENE-030131-8436)
Organism: Danio rerio
Type: Gene Ontology causal activity model

Annotated activities:
- ptgdsb.1 has not prostaglandin-D synthase activity [direct assay: PMID 16616995]
- ptgdsb.1 has retinoic acid binding [direct assay: PMID 16616995]